Relations of Homo sapiens ZNF672 in Comparative Toxicogenomics Database, through Pathway Commons
Pathway Commons computed the links between genes from records about chemicals. Many just mean that two genes share a chemical or a treatment in the cited papers.

ZNF672 has its expression controlled by LINC01629 [PMID 33656867].
ZNF672 is affected by (-)-demecolcine [PMID 23649840]; 17beta-estradiol [PMID 22574217]; 2,2',4,4',5,5'-hexachlorobiphenyl [PMID 20638727]; 2,3,7,8-tetrachlorodibenzodioxine [PMID 29704546]; 2-methylcholine [PMID 21179406]; 2-palmitoylglycerol [PMID 37199045]; CGP 52608 [PMID 28238834]; CH-223191 [PMID 29704546]; FR900359 [PMID 37730182]; N(alpha)-methyl-L-tryptophan [PMID 31054353]; Vincristine [PMID 23649840]; bisphenol A [PMID 31601247]; butan-1-ol [PMID 29432896]; cisplatin [PMID 27594783]; diallyl trisulfide [PMID 34995734]; doxorubicin [PMID 29803840]; ethanol [PMID 29432896]; ethyl methanesulfonate [PMID 23649840]; methyl methanesulfonate [PMID 23649840]; valproic acid [PMID 29154799].
ZNF672 is in a complex with RORA.